Drug: Naphazoline hydrochloride and pheniramine maleate
KEGG drug D02133
Also called: Naphcon-A (TN)

[Properties]
- Component: Naphazoline hydrochloride, Pheniramine maleate

[Efficacy]
- Anti-inflammatory (ophthalmic)

[Classification]
- Anatomical Therapeutic Chemical (ATC) classification > S SENSORY ORGANS > S01 OPHTHALMOLOGICALS > S01G DECONGESTANTS AND ANTIALLERGICS > S01GA Sympathomimetics used as decongestants > S01GA51 Naphazoline, combinations
- Rx-to-OTC switch list in the USA [br08315.html]

[Comment]
- ATC code: S01GA51

[Cross-references]
- PubChem: 7849194
- LigandBox: D02133
- » Japanese version   » Back
